Regulon: T-box(Ile) regulon
Species: Clostridium sp. SS2/1
Database: RegPrecise 3
Biological process: Amino acid metabolism
Effector: Ile-tRNA
Regulator family: RF00230
Regulog: T-box(Ile) - Clostridiaceae
Regulator type: RNA regulatory element
Size: 1 genes in 1 operons
Method: comparative genomics reconstruction; positions are relative to the first gene's start codon

Regulated operons:
Operon ileS
  Element: TAAAAGCGAAGAAGG... at -267 (score 71.1)
  ileS (CLOSS21_00568): Isoleucyl-tRNA synthetase (EC 6.1.1.5)
